Organisms with evidence: Homo sapiens, Pisum sativum
Source: MetaCyc

Steps:
1. 2 glutathione + a hydroperoxy-fatty-acyl-[lipid] => glutathione disulfide + a hydroxy-fatty-acyl-[lipid] + H2O (EC 1.11.1.12)
   enzyme: glutathione peroxidase [Homo sapiens], encoded by GPX4 (P36969)
   follows step 2
2. glutathione disulfide + NADPH + H+ => 2 glutathione + NADP+ (EC 1.8.1.7)
   enzyme: glutathione reductase, gene not recorded
   enzyme: glutathione reductase [Homo sapiens], encoded by GSR (P00390); cofactors: FAD
   enzyme: glutathione reductase [Escherichia coli], encoded by gor (b3500); cofactors: FAD; inhibited by glutathione disulfide, p-hydroxymercuribenzoate, NADPH; located in cytosol
   follows step 3
3. 2 glutathione + hydrogen peroxide => glutathione disulfide + 2 H2O (EC 1.11.1.9)
   enzyme: glutathione peroxidase [Homo sapiens], encoded by GPX2 (P18283)
   enzyme: glutathione peroxidase [Homo sapiens], encoded by GPX3 (P22352); cofactors: selenide, L-selenocysteine; inhibited by Cu2+, Zn2+, Hg2+
   enzyme: glutathione peroxidase [Escherichia coli], encoded by btuE (b1710); located in periplasm (sensu Gram-negative Bacteria)
   enzyme: glutathione peroxidase [Homo sapiens], encoded by GPX1 (P07203); activated by Se0

Genes (7): GPX4, GSR, gor, GPX2, GPX3, btuE, GPX1

Pathway name: glutathione-peroxide redox reactions

Identifier: PWY-4081
Pathway class: Reductant Biosynthesis
Expected taxonomic range: Bacteria; Eukaryota
References: PMID 12606554, 11544348

Summary:
General Background

Thiols such as glutathione play several major roles in the cell, including maintainance of the redox balance, fighting reactive oxygen and nitrogen species, and the detoxification of many other toxins and stress-inducing factors (see glutathione-mediated detoxification I). In most organisms the major thiol is the tripeptide glutathione (γ-Glu-Cys-Gly, known as GSH), whose intracellular concentration ranges from 0.5-10 mM (see γ-glutamyl cycle).

Most of the glutathione pool is kept in its reduced form. For example, in Escherichia coli, the ratio of reduced to oxidized glutathione is 200:1 [PMID 11544348]. The functionality of GSH largely depends on its being in a reduced form.

About This Pathway

One of the main roles of glutathione in the cell is the reduction of other molecules, such as peroxides or protein-disulfide groups. In this pathway the process is represnted by EC 1.11.1.12, phospholipid-hydroperoxide glutathione peroxidase:

2 glutathione + a hydroperoxy-fatty-acyl-[lipid] → glutathione disulfide + a hydroxy-fatty-acyl-[lipid] + H2O

and by EC 1.11.1.9, glutathione peroxidase:

2 glutathione + hydrogen peroxide → glutathione disulfide + 2 H2O

In the process two molecules of GSH are condensed into a single molecule of the oxidized form, glutathione disulfide. In eukaryotes this oxidation reaction is often catalyzed by enzymes belonging to the glutathione peroxidase family. It was believed that glutathione-dependent peroxidases are not present in prokaryotic organisms, but recently some glutathione-dependent peroxidases have been discovered in bacteria [PMID 12606554].

The glutathione disulfide is reduced back to GSH by the action of EC 1.8.1.7, glutathione-disulfide reductase

Another redox cycle involving glutathione is described in glutathione-glutaredoxin redox reactions.
